Subunit: NME1
Organism: Homo sapiens

Complexes listed under this subunit:
1. Prune/Nm23-H1 complex: NME1, PRUNE1 [CORUM, Compleat; PMID 14998490]
2. NME1 x6 [PDB; PDB:1ucn, PDB:3l7u, PDB:9gd6, PDB:2hve, PDB:4eno, PDB:5ui4, PDB:8oov, PDB:1jxv]